EC 1.14.17.3: peptidylglycine monooxygenase (BRENDA) (part 3 of 6)
Reaction: peptidylglycine + ascorbate + O2 = peptidyl(2-hydroxyglycine) + dehydroascorbate + H2O
Source tissue in Rattus norvegicus: pituitary gland (anterior, intermediate and posterior) [Glembotski 1985]; pituitary gland [Beaudry 1990]; pituitary gland (anterior) [Glembotski 1984]; medullary thyroid carcinoma cell (transplantable) [Mehta 1988]; hippocampus (PAM-1 and PAM-2) [Oyarce 1993]; hypothalamus (PAM-1 and PAM-2) [Oyarce 1993]; heart (myoblast, H9c2 cells) [Girard 1999]; medullary thyroid carcinoma cell [Merkler 1995, Bell 1997, Jaron 2001, Francisco 1998, Jaron 2002, Francisco 2002, Miller 2003, Merkler 2008, McIntyre 2009, McIntyre 2010]; atrium [Prohaska 2005, Labrador 2004]; brain (midbrain) [Prohaska 2005]; heart [Prohaska 2005, Labrador 2004]; liver [Prohaska 2005]; enzyme expression level in different tissues in copper adequate and deficient status, overview [Prohaska 2005]; atrial appendage (from neonatal rats) [Labrador 2004]; myocyte (atrial myocyte) [Labrador 2004]; medullary carcinoma cell [Francisco 2004]; cell culture [Bauman 2006a, Bauman 2006b, Bauman 2007]; plasma (peptidylglycine alpha-amidating monooxygenase activity in copper-deficient lactating dams is reduced to 15% compared to controls. Pups fed by copper-deficient dams showed an earlier decrease of peptidylglycine alpha-amidating monooxygenase activity throughout lactation) [Prohaska 2006]; serum [Bauer 2007]; brain stem [Sharma 2009]; cell culture (primary anterior pituitary cells) [Bonnemaison 2015]; Atp7a, AP-1, and PAM co-localize in the Golgi region of primary pituitary cells [Bonnemaison 2015]; pituitary gland (primary anterior pituitary cells) [Bonnemaison 2015]
Post-translational modification in Rattus norvegicus: glycoprotein (partially glycosylated, at Asn 660, recombinant enzyme from mouse cells) [Beaudry 1990]
Variants in Rattus norvegicus: H172A (mutant of copper ligand of peptidylglycine alpha-hydroxylating enzyme, reduced copper content below 0.3 Cu2+ per protein molecule) [Jaron 2002]; Y318F (site-directed mutagenesis, active site residue mutant, slightly reduced rate constant for C-H bond cleavage compared to the wild-type enzyme) [Francisco 2003]; Q170A (site-directed, PCR-based mutagenesis, altered Km compared to the wild-type enyme) [Bell 2003]; Q170E (site-directed, PCR-based mutagenesis, kinetics similar to the wild-type enyme) [Bell 2003]; Q170L (site-directed, PCR-based mutagenesis, kinetics similar to the wild-type enyme) [Bell 2003]; Q170N (site-directed, PCR-based mutagenesis, kinetics similar to the wild-type enyme) [Bell 2003]; Y79W (site-directed, PCR-based mutagenesis, altered kinetics compared to the wild-type enzyme, highly reduced activity) [Bell 2003]; H172A (mutation in the copper center of domain one, no activity in presence of H2O2) [Bauman 2006b]; H242A (mutation in the copper center of domain two, no activity in presence of H2O2) [Bauman 2006b]; only the residues 42-356 carrying the monoogenase domain was expressed [Bauman 2006b, Bauman 2007]; large scale production of the enzyme using an automated bioreactor, method optimization and evaluation, overview [Bauman 2007]; Q170A (site-directed mutagenesis, mutant enzyme activity as a function of the number of hydrogen bonds established in the bridge between the two copper ions compared to the wild-type enzyme) [de la Lande 2007]; Q170E (site-directed mutagenesis, mutant enzyme activity as a function of the number of hydrogen bonds established in the bridge between the two copper ions compared to the wild-type enzyme) [de la Lande 2007]; Q170L (site-directed mutagenesis, mutant enzyme activity as a function of the number of hydrogen bonds established in the bridge between the two copper ions compared to the wild-type enzyme) [de la Lande 2007]; Q170N (site-directed mutagenesis, mutant enzyme activity as a function of the number of hydrogen bonds established in the bridge between the two copper ions compared to the wild-type enzyme) [de la Lande 2007]; Y79W (site-directed mutagenesis, mutant enzyme activity as a function of the number of hydrogen bonds established in the bridge between the two copper ions compared to the wild-type enzyme) [de la Lande 2007]; protein containing residues 42-356 [Chufan 2010]; H107A (site-directed mutagenesis, altered reaction with CO compared to wild-type) [Chauhan 2014, Kline 2016]
Variants in Rattus norvegicus: H107A/H108A (site-directed mutagenesis, removal of two of three histidines prevents metal binding at the H-center, the double His mutant H107H108A binds copper only in the M-site and therefore contains about 1 equivalent copper per protein. The PHM variant, when metalated, binds copper and silver at only a single center) [Chauhan 2014]; H108A (site-directed mutagenesis, altered reaction with CO compared to wild-type) [Chauhan 2014, Kline 2016]; H242A (site-directed mutagenesis, the CuM site mutant which has an empty M site in the reduced state, does not react with CO in the presence or absence of peptide substrate. The PHM variant, when metalated, binds copper and silver at only a single center. The H242A variant is an M-site deletion mutant that removes one of the two histidines necessary for tight binding of copper to the M-site) [Chauhan 2014]; M109I (site-directed mutagenesis, altered reaction with CO compared to wild-type) [Chauhan 2014, Kline 2016]; H107A (site-directed mutagenesis, comparison of stopped-flow reduction kinetics of wild-type and mutant enzymes) [Chauhan 2016]; H107A/H108A (site-directed mutagenesis, comparison of stopped-flow reduction kinetics of wild-type and mutant enzymes) [Chauhan 2016]; H108A (site-directed mutagenesis, comparison of stopped-flow reduction kinetics of wild-type and mutant enzymes) [Chauhan 2016]; H172A (site-directed mutagenesis, comparison of stopped-flow reduction kinetics of wild-type and mutant enzymes) [Chauhan 2016]; H242A (site-directed mutagenesis, comparison of stopped-flow reduction kinetics of wild-type and mutant enzymes) [Chauhan 2016]; comparison of the first electron transfer step (reductive phase) in the wild-type enzyme PHM as well as its mutant variants. Stopped-flow is used to record the reduction kinetic traces using the chromophoric agent N,N-dimethyl-4-phenylenediamine (DMPD) as the reductant [Chauhan 2016]; H107A/H108A (site-directed mutagenesis, the double His mutant H107H108A binds copper only in the M-site and therefore contains about 1 equivalent copper per protein) [Kline 2016]; H242A (site-directed mutagenesis, the CuM site mutant which has an empty M site in the reduced state, does not react with CO in the presence or absence of peptide substrate) [Kline 2016]; M314H (site-directed mutagenesis, altered reaction with CO compared to wild-type) [Kline 2016]; M314I (site-directed mutagenesis, the CuM site mutant which has an empty M site in the reduced state, does not react with CO in the presence or absence of peptide substrate) [Kline 2016]
Variants in Rattus norvegicus: H107A/H108A site-directed mutagenesis, structure analysis of copper centers compared to wild-type [Martin-Diaconescu 2016]; H242A site-directed mutagenesis, structure analysis of copper centers compared to wild-type [Martin-Diaconescu 2016]
Subunits in Rattus norvegicus: monomer (1 * 75000, recombinant enzyme, SDS-PAGE) [Beaudry 1990]; monomer (1 * 75000, type A, SDS-PAGE) [Merkler 1991]; monomer (1 * 43000, type B, SDS-PAGE) [Merkler 1991]; x * 75000, SDS-PAGE [Mehta 1988]; monomer (1 * 75000, SDS-PAGE) [Mehta 1988]; x * 125000, PAM-1, SDS-PAGE, x * 110000, PAM-2, SDS-PAGE, x * 90000, PAM-3, SDS-PAGE [Labrador 2004]; enzyme PAM-1, the longest transcript, is composed of, at the lumenal side, the peptidylglycine alpha-hydroxylating monooxygenase PHM catalytic domain, a noncatalytic domain from exon A, the peptidyl-alpha-hydroxyglacine alpha-amidating lyase PAL catalytic domain, a transmembrane domain, and a C-terminal cytoplasmic domain, deletion of exon A yields PAM-2, further deletion of the transmembrane domain yields soluble PAM-3 within the vesicle lumen [Labrador 2004]
Molecular weight in Rattus norvegicus: 50000 Da (gel filtration) [Glembotski 1985]; 75000 Da (recombinant from mouse cells, gel filtration) [Beaudry 1990]; 43000 Da (recombinant form B, gel filtration and SDS-PAGE) [Merkler 1991]; 75000 Da (recombinant form A, gel filtration and SDS-PAGE) [Merkler 1991, Merkler 1995]; 75000 Da (gel filtration and native PAGE) [Mehta 1988]; PAM in particulate fraction of H9c2 cells contains 86, 76, and 46 kDa proteins, soluble PAM fraction contains 110, 86, and 46 kDa proteins [Girard 1999]; 90000 Da (x * 125000, PAM-1, SDS-PAGE, x * 110000, PAM-2, SDS-PAGE, x * 90000, PAM-3, SDS-PAGE) [Labrador 2004]; 110000 Da (x * 125000, PAM-1, SDS-PAGE, x * 110000, PAM-2, SDS-PAGE, x * 90000, PAM-3, SDS-PAGE) [Labrador 2004]; 125000 Da (x * 125000, PAM-1, SDS-PAGE, x * 110000, PAM-2, SDS-PAGE, x * 90000, PAM-3, SDS-PAGE) [Labrador 2004]; 95000 Da (gel filtration) [Prohaska 2006]; 35040 Da (MALDI-MS, recombinant enzyme) [Bauman 2007]; 35000 Da (PHM, proteolytic processed, determined by SDS-PAGE and Western blot analysis) [Sharma 2009]; 42000 Da (PHM, determined by SDS-PAGE and Western blot analysis) [Sharma 2009]
pH optimum in Rattus norvegicus: 4.5-5 (recombinant enzyme) [Beaudry 1990]; 7 (assay at, recombinant enzyme) [Beaudry 1990]; 6.5-7 [Glembotski 1984]; 7 [Glembotski 1984]; 5-5.5 [Mehta 1988]; 4-4.5 (membrane-bound peptidylglycine-alpha-hydroxylating activity) [Oyarce 1993]; 4.5-5 (soluble peptidylglycine-alpha-hydroxylating activity) [Oyarce 1993]; 5 (assay at) [Oyarce 1993]; 6 (assay at) [Miller 2003, Francisco 2003, Francisco 2004, McIntyre 2009]; 5.5 [Bell 2003]; 5.8 [Bauman 2006a]; 5.5-7 (assay at) [de la Lande 2007]; 6 (activity assay) [Merkler 2008, McIntyre 2009]; 6.5 (activity assay) [Sharma 2009]; 5.5 (assay at) [Chauhan 2014, Chauhan 2016]; 7.4 (in vivo assay at) [Bonnemaison 2015]
pH range in Rattus norvegicus: 4-9 (recombinant enzyme) [Beaudry 1990]; 6-7.5 (about 70% of activity maximum at pH 6.0 and 7.5) [Glembotski 1984]; 4-9 [Bauman 2006a]
Temperature optimum in Rattus norvegicus: 37 °C (assay at) [Glembotski 1985, Beaudry 1990, Mehta 1988, Oyarce 1993, Miller 2003, Francisco 2003, Francisco 2004, Bauman 2007, McIntyre 2009, Chauhan 2014, Chauhan 2016]; above 40°C, temperature dependence [Francisco 2002]; 37 °C (activity assay) [Merkler 2008, McIntyre 2009, Sharma 2009]; 37 °C (in vivo assay at) [Bonnemaison 2015]
pH stability in Rattus norvegicus: rapid inactivation of recombinant enzyme at acidic pH in vitro [Beaudry 1990]
Thermal stability in Rattus norvegicus: 4 °C (incubation for 12-15 h, 47% loss of activity) [Glembotski 1985]
Stability in Rattus norvegicus: repeated freeze-thaw cycles have no effect on enzyme activity [Glembotski 1985]; substance-P, i.e. RPKPQQFFGLM-NH2, protects against inactivation by sulfite [Merkler 1995]; Cu2+ can restore EDTA-treated only the alpha-hydroxylating activity [Bell 1997]
Crystal structure in Rattus norvegicus: molecular dynamics simulations based onthe crystal structure 1SDW, overview [de la Lande 2007]; hanging-drop diffusion method at 293 K [Chufan 2010]
Cloning in Rattus norvegicus: medullary thyroid carcinoma enzyme, expression in mouse C 127 cells via bovine papilloma virus vector, amino acid and DNA sequence analysis [Beaudry 1990]; truncated type A enzyme, expression in mouse C127 cells [Merkler 1991]; myoblast enzyme, expression in H9c2 cells [Girard 1999]; medullary thyroid alpha-AE, type A, expression in chinese hamster ovary cells [Merkler 1995, Bell 1997, Jaron 2001, Francisco 1998, Jaron 2002]; transient expression of wild-type and mutant enzymes in HEK293 cells, stable expression of wild-type and mutant enzymes in CHO cells [Bell 2003]; single copy gene, alternative splicing generates several forms of enzyme mRNA, overview [Labrador 2004]; expression in CHO cells [Francisco 2004]; expression in CHO DG44 cells [Bauman 2006a, Bauman 2006b, Bauman 2007]; expression of the truncated enzyme, comprising the catalytic core residues 42-356, in CHO DG44 cells [Bauman 2007]; truncated version (residues 42-356) expressed in CHO cell [Chufan 2010]; recombinant expression of wild-type and mutant enzymes in CHO DG44 cells [Chauhan 2016]; recombinant expression of wild-type and mutant enzymes [Kline 2016]; gene PAM-1, recombinant stable expression in murine AtT-20 cells. Atp7a, AP-1, and PAM co-localize in the Golgi region of recombinant AtT-20 cells [Bonnemaison 2015]
Purification in Rattus norvegicus: partially [Glembotski 1985]; recombinant from mouse cells [Beaudry 1990, Merkler 1991]; type A and B [Merkler 1991]; type A alpha-AE, recombinant from chinese hamster ovary cells [Merkler 1995, Bell 1997, Jaron 2001, Francisco 1998]; mutant H172A of type A alpha-AE, recombinant from chinese hamster ovary cells [Jaron 2002]; recombinant wild-type and mutant enzymes from CHO cells by a 3-step chromatographic method [Bell 2003]; two chromatography steps [Bauman 2006a]; two chromatoography steps [Bauman 2006b, Bauman 2007]; large scale purification of the recombinant truncated enzyme, comprising the catalytic core residues 42-356, from CHO DG44 cells, reconstitution of copper bound to the enzyme [Bauman 2007]; recombinant wild-type and mutant enzymes from CHO DG44 cells. Copper reconstitution of recombinant purified wild-type and mutant enzymes [Chauhan 2016]; recombinant wild-type and mutant enzymes [Kline 2016]
Application in Rattus norvegicus: pharmacology (enzyme is an attractive target for development of anti-tumor compounds) [Owen 2004]; medicine (PHM is a potential target for the development of inhibitors as drugs for the treatment of human disease) [Merkler 2008]
Names used in Rattus norvegicus: the 2-step process is catalyzed by only 1 enzyme called type A peptidylglycine alpha-amidating enzyme [Merkler 1991, Bell 1997, Jaron 2001, Francisco 1998]; EC 1.14.17.3 is often called peptidylglycine alpha-amidating monooxygenase (PAM) and the alpha-amidated product is mentioned as the product of the reaction, but the alpha-amidation of glycine-extended peptides is a two-step process catalyzed by 2 enzymes: 1. EC 1.14.17.3: production of peptidyl(2-hydroxyglycine) by a copper, molecular oxygen and ascorbate-dependent peptidyl-glycine alpha-hydroxylating monooxygenase (PHM), 2. conversion of the peptidyl-alpha-hydroxyglycine derivative into an alpha-amidated product at physiological pH by peptidyl-alpha-hydroxyglycine alpha-amidating lyase (PHL) [Oyarce 1993, Girard 1999, Merkler 1995]; alpha-AE [Merkler 1995]; alpha-AE (peptidylglycine alpha-amidating enzyme) [Bell 1997]; PAM [Miller 2003, Prohaska 2005, Labrador 2004, Francisco 2004, Owen 2004, Prohaska 2006, Bauer 2007, Bauman 2007, Merkler 2008, Abad 2014, Bonnemaison 2015, McIntyre 2016]; peptidylglycine alpha-amidating monooxygenase [Miller 2003, Francisco 2004, Prohaska 2006, Sharma 2009, Bonnemaison 2015, McIntyre 2016]; peptidylglycine-alpha-amidating monooxygenase [Prohaska 2005]; peptidylglycine alpha-hydroxylating monooxygenase [Francisco 2003, Bell 2003, Francisco 2004, Chen 2004, Owen 2004, Bauman 2006a, Crespo 2006, Bauman 2006b, Bauman 2007, de la Lande 2007, Merkler 2008, McIntyre 2009, Sharma 2009, Chufan 2010, Abad 2014]; PHM [Francisco 2003, Bell 2003, Francisco 2004, Chen 2004, Owen 2004, Bauman 2006a, Crespo 2006, Bauman 2007, de la Lande 2007, Merkler 2008, McIntyre 2009, Sharma 2009, Chauhan 2014, Chauhan 2016, Kline 2016, Martin-Diaconescu 2016, Abad 2014]; peptidyl-glycine alpha-amidating monooxygenase [Labrador 2004]; bifunctional peptidylglycine alpha-amidating monooxygenase [Owen 2004]; PAM/PHM [Owen 2004]; peptidylglycine monooxygenase [Bauman 2006a, Crespo 2006, Bauman 2006b, Bauman 2007]; PHMcc [Bauman 2006b]; peptidylglycine alpha-monooxygenase [Bauer 2007]; type A PAM [Merkler 2008, McIntyre 2009]; PAM (PAM consists of O2-sensitive PHM and peptidyl-alpha-hydroxyglycine alpha-amidating lyase, PAL, activities) [Sharma 2009]; peptidylglycine alpha-amidating monooxygenase (bifunctional enzyme: peptidylglycine alpha-hydroxylating monooxygenase and peptigylamidoglycolate lyase) [McIntyre 2010]; PAM-1 [Bonnemaison 2015]

Protein in Homo sapiens: studied in [Scopsi 1998, Klinman 2006, Merkler 2008, Trendel 2008, Bauman 2011, Kline 2013, Morris 2012, Cao 2011]; PAM (P19021) (bifunctional enzyme showing peptidylglycine alpha-hydroxylating monooxygenase, PHM, EC 1.14.17.3, and peptidylamidoglycolate lyase, PAL, EC 4.3.2.5, activities) [Satani 2003]; bifunctional enzyme [Sunman 2004]; PAM (P19021) [Handa 2012, Yoo 2017, Bonnemaison 2015, Simpson 2015, McIntyre 2016, Zielinski 2016]
Reaction and mechanism in Homo sapiens: [peptide]-glycine + 2 ascorbate + O2 = [peptide]-(2S)-2-hydroxyglycine + 2 monodehydroascorbate + H2O (bifunctional enzyme showing peptidylglycine alpha-hydroxylating monooxygenase, EC 1.14.17.3, and peptidylamidoglycolate lyase, PAL, EC 4.3.2.5, activities, the enzyme possesses 2 catalytic domains) [Satani 2003]
Natural substrates and products in Homo sapiens: peptidylglycine + ascorbate + O2 -> peptidyl(2-hydroxyglycine) + dehydroascorbate + H2O (amidation of neurohormonal peptides) [Scopsi 1998]; enzyme is required for amidation of autocrine growth factors causing proliferation in tumor cells [Sunman 2004]; peptidylglycine + ascorbate + O2 -> peptidyl(2-hydroxyglycine) + dehydroascorbate + H2O [Klinman 2006, Trendel 2008, Kline 2013, Morris 2012, Cao 2011, McIntyre 2016]; PHM replaces the pro-(S) hydrogen of the carboxy-terminal glycine with a hydroxyl group to form an alpha-hydroxyglycine intermediate [Trendel 2008]; peptidylglycine + ascorbate + O2 -> peptidyl(2-hydroxyglycine) + dehydroascorbate + H2O (most mammalian bioactive peptides possess a C-terminal amino acid amide moiety. Amidated peptides are produced in vivo by the enzymatic cleavage of a precursor with a C-terminal glycine residue. The enzyme catalyzes the key step in the oxidation of the glycine-extended precursors to the alpha-amidated peptide) [Handa 2012]; peptidylglycine + ascorbate + O2 -> peptidyl alpha-hydroxyglycine + semidehydroascorbate + H2O [Bauman 2011]; constitutive-like secretion of POMC products in recombinant enzyme-expressing cells [Bonnemaison 2015]; proopiomelanocortin peptide + ascorbate + O2 -> proopiomelanocortin peptidyl(2-hydroxyglycine) + dehydroascorbate + H2O (a POMC 18-kDa fragment) [Bonnemaison 2015]; C-terminally amidation of a range of peptides by the copper-dependent enzyme, peptidylglycine alpha-amidating monooxygenase, PAM [Simpson 2015]; insulin + ascorbate + O2 -> ? + dehydroascorbate + H2O [Zielinski 2016]
Substrates and products in Homo sapiens: alpha-N-acetyl-Tyr-Val-Gly + ascorbate + O2 -> alpha-N-acetyl-Tyr-Val-2-hydroxyglycine + dehydroascorbate + H2O [Scopsi 1998]; peptidylglycine + ascorbate + O2 -> peptidyl(2-hydroxyglycine) + dehydroascorbate + H2O (COOH-terminal glycine) [Scopsi 1998]; D-iodo-Tyr-Val-Gly + ascorbate + O2 -> D-iodo-Tyr-Val-(2-hydroxyglycine) + dehydroascorbate + H2O (labeled substrate; product: the carbinol is the substrate for the peptidylamidoglycolate lyase reaction, EC 4.3.2.5, forming glyoxylate and amidated peptide) [Satani 2003]; N-trinitrophenyl-D-Tyr-Val-Gly + ascorbate + O2 -> N-trinitrophenyl-D-Tyr-Val-(2-hydroxyglycine) + dehydroascorbate + H2O (product: the carbinol is the substrate for the peptidylamidoglycolate lyase reaction, EC 4.3.2.5, forming glyoxylate and amidated peptide) [Satani 2003, Sunman 2004]; peptidylglycine + ascorbate + O2 -> peptidyl(2-hydroxyglycine) + dehydroascorbate + H2O (peptidylglycine alpha-hydroxylating monooxygenase reaction; product: the carbinol is the substrate for the peptidylamidoglycolate lyase reaction, EC 4.3.2.5, forming glyoxylate and amidated peptide) [Satani 2003]; trinitrophenyl-D-Tyr-Val-Gly + ascorbate + O2 -> ? (activity assay) [Trendel 2008]; N-dansyl-Tyr-Val-Gly + ascorbate + O2 -> N-dansyl-Tyr-Val-(2-hydroxyglycine) + dehydroascorbate + H2O [Handa 2012]; dansyl-YVG + ascorbate + O2 -> ? [Bauman 2011]; acetyl-L-Tyr-L-Val-Gly + ascorbate + O2 -> ? [Kline 2013]; dansyl-L-Tyr-L-Val-Gly + ascorbate + O2 -> ? [Kline 2013]; alanyl-L-phenylalanylglycine + ascorbate + O2 -> ? + dehydroascorbate + H2O [Morris 2012]; alanyl-L-prolylglycine + ascorbate + O2 -> ? + dehydroascorbate + H2O [Morris 2012]; alanylglycyl-L-phenylalanylglycine + ascorbate + O2 -> ? + dehydroascorbate + H2O [Morris 2012]; alanylglycyl-L-prolylglycine + ascorbate + O2 -> ? + dehydroascorbate + H2O [Morris 2012]; alanylglycylvalyl-L-phenylalanylglycine + ascorbate + O2 -> ? + dehydroascorbate + H2O [Morris 2012]; alanylglycylvalyl-L-prolylglycine + ascorbate + O2 -> ? + dehydroascorbate + H2O [Morris 2012]; L-phenylalanylglycine + ascorbate + O2 -> ? + dehydroascorbate + H2O [Morris 2012]; L-prolylglycine + ascorbate + O2 -> ? + dehydroascorbate + H2O [Morris 2012]; the enzyme peptidylglycine alpha-amidating monooxygenase consists of two subunits: peptidylglycine alpha-hydroxylating monooxygenase that initiates formation of a radical at a substrate's C-terminal glycine alpha-carbon to then give an alpha-hydroxylated glycine derivative, and peptidylamidoglycolate lyase which catalyzes cleavage of this hydroxyglycine intermediate to give the amidated product with consequent release of glyoxylate [Morris 2012]
Substrates and products in Homo sapiens: N-(4-amino-6-methyl-3-oxoheptanoyl)-L-phenylalanylglycine + ascorbate + O2 -> ? + dehydroascorbate + H2O [Morris 2012]; N-(4-amino-6-methyl-3-oxoheptanoyl)glycylglycine + ascorbate + O2 -> ? + dehydroascorbate + H2O [Morris 2012]; N-acetyl-L-phenylalanylglycine + ascorbate + O2 -> ? + dehydroascorbate + H2O [Morris 2012, Cao 2011]; N-acetylglycine + ascorbate + O2 -> ? + dehydroascorbate + H2O [Morris 2012]; N-acetylglycylglycine + ascorbate + O2 -> ? + dehydroascorbate + H2O [Morris 2012]; N-[3-(1-leucylpyrrolidin-2-yl)-3-oxopropanoyl]-L-phenylalanylglycine + ascorbate + O2 -> ? + dehydroascorbate + H2O [Morris 2012]; N-[3-(1-leucylpyrrolidin-2-yl)-3-oxopropanoyl]glycylglycine + ascorbate + O2 -> ? + dehydroascorbate + H2O [Morris 2012]; N-(phenylacetyl)glycine + ascorbate + O2 -> ? + dehydroascorbate + H2O [Cao 2011]; N-decanoylglycine + ascorbate + O2 -> ? [Cao 2011]; proopiomelanocortin peptide + ascorbate + O2 -> proopiomelanocortin peptidyl(2-hydroxyglycine) + dehydroascorbate + H2O (a POMC 18-kDa fragment, establishment of an assay method) [Bonnemaison 2015]; chromogranin A + ascorbate + O2 -> ? + dehydroascorbate + H2O [Simpson 2015]; hippuric acid + ascorbate + O2 -> benzamide + glyoxylate + dehydroascorbate + H2O [McIntyre 2016]; insulin glargine + ascorbate + O2 -> ? + dehydroascorbate + H2O [Zielinski 2016]
Cofactors in Homo sapiens: ascorbate (dependent on) [Scopsi 1998]; ascorbate [Satani 2003, Trendel 2008, Bauman 2011, Kline 2013, Morris 2012, Cao 2011, Bonnemaison 2015, Simpson 2015, McIntyre 2016, Zielinski 2016]
Metals and ions in Homo sapiens: Cu2+ [Scopsi 1998]; Ca2+ (3.26 mol per mol of bifunctional enzyme) [Satani 2003]; Cu2+ (required for peptidylglycine alpha-hydroxylating monooxygenase activity, 1.25 mol per mol of bifunctional enzyme) [Satani 2003]; Fe2+ (0.37 mol per mol of bifunctional enzyme) [Satani 2003]; Mg2+ (0.88 mol per mol of bifunctional enzyme) [Satani 2003]; Zn2+ (required for peptidylamidoglycolate lyase activity, 0.62 mol per mol of bifunctional enzyme) [Satani 2003]; Cu2+ (The enzyme contains two copper centers, one performs the substrate hydroxylation, while the second is used for electron storage/transfer) [Klinman 2006]; copper [Trendel 2008]; copper (the enzyme contains two mononuclear Cu centers) [Kline 2013]; Cu2+ (required for activity) [Morris 2012]; Cu2+ (the cuproenzyme PAM requires copper to catalyze peptide amidation) [Bonnemaison 2015]; Cu2+ (dependent on) [Simpson 2015, McIntyre 2016, Zielinski 2016]

References:
[Glembotski 1985] Glembotski, C.C. Further characterization of the peptidyl alpha-amidating enzyme in rat anterior pituitary secretory granules (1985), Arch. Biochem. Biophys., 241, 673-683.
[Beaudry 1990] Beaudry, G.A.; Mehta, N.M.; Ray, M.I.; Bertelsen, A.H. Purification and characterization of functional recombinant alpha-amidating enzyme secreted from mammalian cells (1990), J. Biol. Chem., 265, 17694-17699.
[Merkler 1991] Merkler, D.J.; Young, S.D. Recombinant type A rat 75-kDa alpha-amidating enzyme catalyzes the conversion of glycine-extended peptides to peptide amides via an alpha-hydroxyglycine intermediate (1991), Arch. Biochem. Biophys., 289, 192-196.
[Glembotski 1984] Glembotski, C.C.; Eipper, B.A.; Mains, R.E. Characterization of a peptide alpha-amidation activity from rat anterior pituitary (1984), J. Biol. Chem., 259, 6385-6392.
[Mehta 1988] Mehta, N.M.; Gilligan, J.P.; Jones, B.N.; Bertelsen, A.H.; Roos, B.A.; Birnbaum, R.S. Purification of a peptidylglycine alpha-amidating enzyme from transplantable rat medullary thyroid carcinomas (1988), Arch. Biochem. Biophys., 261, 44-54.
[Scopsi 1998] Scopsi, L.; Lee, R.; Gullo, M.; Collini, P.; Husten, E.J.; Eipper, B.A. Peptidylglycine alpha-amidating monooxygenase in neuroendocrine tumors: its identification, characterization, quantification, and relation to the grade of morphologic differentiation, amidated peptide content, and granin immunocytochemistry (1998), Appl. Immunohistochem., 6, 120-132.
[Oyarce 1993] Oyarce, A.M.; Eipper, B.A. Neurosecretory vesicles contain soluble and membrane-associated monofunctional and bifunctional peptidylglycine alpha-amidating monoxygenase proteins (1993), J. Neurochem., 60, 1105-1114.
[Girard 1999] Girard, B.; Ouafik, L.; Boudouresque, F. Characterization and regulation of peptidylglycine alpha-amidating monooxygenase (PAM) expression in H9c2 cardiac myoblasts (1999), Cell Tissue Res., 298, 489-497.
[Merkler 1995] Merkler, D.J.; Kulathila, R.; Francisco, W.A.; Ash, D.E.; Bell, J. The irreversible inactivation of two copper-dependent monooxygenases by sulfite: peptidylglycine alpha-amidating enzyme and dopamine beta-monooxygenase (1995), FEBS Lett., 366, 165-169.
[Bell 1997] Bell, J.; Ash, D.E.; Snyder, L.M.; Kulathila, R.; Blackburn, N.J.; Merkler, D.J. Structural and functional investigations on the role of zinc in bifunctional rat peptidylglycine alpha-amidating enzyme (1997), Biochemistry, 36, 16239-16246.
[Jaron 2001] Jaron, S.; Blackburn, N.J. Characterization of a half-apo derivative of peptidylglycine monooxygenase. Insight into the reactivity of each active site copper (2001), Biochemistry, 40, 6867-6875.
[Francisco 1998] Francisco, W.A.; Merkler, D.J.; Blackburn, N.J.; Klinman, J.P. Kinetic mechanism and intrinsic isotope effects for the peptidylglycine alpha-amidating enzyme reaction (1998), Biochemistry, 37, 8244-8252.
[Jaron 2002] Jaron, S.; Mains, R.E.; Eipper, B.A.; Blackburn, N.J. The catalytic role of the copper ligand H172 of peptidylglycine alpha-hydroxylating monooxygenase (PHM): a spectroscopic study of the H172A mutant (2002), Biochemistry, 41, 13274-13282.
[Francisco 2002] Francisco, W.A.; Knapp, M.J.; Blackburn, N.J.; Klinman, J.P. Hydrogen tunneling in peptidylglycine alpha-hydroxylating monooxygenase (2002), J. Am. Chem. Soc., 124, 8194-8195.
[Satani 2003] Satani, M.; Takahashi, K.; Sakamoto, H.; Harada, S.; Kaida, Y.; Noguchi, M. Expression and characterization of human bifunctional peptidylglycine alpha-amidating monooxygenase (2003), Protein Expr. Purif., 28, 293-302.
[Miller 2003] Miller, L.A.; Baumgart, L.E.; Chew, G.H.; deLong, M.A.; Galloway, L.C.; Jung, K.W.; Merkler, K.A.; Nagle, A.S.; Poore, D.D.; Yoon, C.H.; Merkler, D.J. Glutathione, S-substituted glutathiones, and leukotriene C4 as substrates for peptidylglycine alpha-amidating monooxygenase (2003), Arch. Biochem. Biophys., 412, 3-12.
[Prohaska 2005] Prohaska, J.R.; Gybina, A.A.; Broderius, M.; Brokate, B. Peptidylglycine-alpha-amidating monooxygenase activity and protein are lower in copper-deficient rats and suckling copper-deficient mice (2005), Arch. Biochem. Biophys., 434, 212-220.
[Francisco 2003] Francisco, W.A.; Blackburn, N.J.; Klinman, J.P. Oxygen and hydrogen isotope effects in an active site tyrosine to phenylalanine mutant of peptidylglycine alpha-hydroxylating monooxygenase: mechanistic implications (2003), Biochemistry, 42, 1813-1819.
[Bell 2003] Bell, J.; El Meskini, R.; D'Amato, D.; Mains, R.E.; Eipper, B.A. Mechanistic investigation of peptidylglycine alpha-hydroxylating monooxygenase via intrinsic tryptophan fluorescence and mutagenesis (2003), Biochemistry, 42, 7133-7142.
[Labrador 2004] Labrador, V.; Brun, C.; Konig, S.; Roatti, A.; Baertschi, A.J. Peptidyl-glycine alpha-amidating monooxygenase targeting and shaping of atrial secretory vesicles: inhibition by mutated N-terminal ProANP and PBA (2004), Circ. Res., 95, 98-109.
[Francisco 2004] Francisco, W.A.; Wille, G.; Smith, A.J.; Merkler, D.J.; Klinman, J.P. Investigation of the pathway for inter-copper electron transfer in peptidylglycine alpha-amidating monooxygenase (2004), J. Am. Chem. Soc., 126, 13168-13169.
[Chen 2004] Chen, P.; Solomon, E.I. Oxygen activation by the noncoupled binuclear copper site in peptidylglycine alpha-hydroxylating monooxygenase. Reaction mechanism and role of the noncoupled nature of the active site (2004), J. Am. Chem. Soc., 126, 4991-5000.
[Owen 2004] Owen, T.C.; Merkler, D.J. A new proposal for the mechanism of glycine hydroxylation as catalyzed by peptidylglycine alpha-hydroxylating monooxygenase (PHM) (2004), Med. Hypotheses, 62, 392-400.
[Sunman 2004] Sunman, J.A.; Foster, M.S.; Folse, S.L.; May, S.W.; Matesic, D.F. Reversal of the transformed phenotype and inhibition of peptidylglycine alpha-monooxygenase in Ras-transformed cells by 4-phenyl-3-butenoic acid (2004), Mol. Carcinog., 41, 231-246.
[Bauman 2006a] Bauman, A.T.; Jaron, S.; Yukl, E.T.; Burchfiel, J.R.; Blackburn, N.J. pH Dependence of peptidylglycine monooxygenase. Mechanistic implications of Cu-methionine binding dynamics (2006), Biochemistry, 45, 11140-11150.
[Prohaska 2006] Prohaska, J.R.; Broderius, M. Plasma peptidylglycine alpha-amidating monooxygenase (PAM) and ceruloplasmin are affected by age and copper status in rats and mice (2006), Comp. Biochem. Physiol. B, 143, 360-366.
[Crespo 2006] Crespo, A.; Marti, M.A.; Roitberg, A.E.; Amzel, L.M.; Estrin, D.A. The catalytic mechanism of peptidylglycine alpha-hydroxylating monooxygenase investigated by computer simulation (2006), J. Am. Chem. Soc., 128, 12817-12828.
[Klinman 2006] Klinman, J.P. The copper-enzyme family of dopamine b-monooxygenase and peptidylglycine a-hydroxylating monooxygenase: Resolving the chemical pathway for substrate hydroxylation (2006), J. Biol. Chem., 281, 3013-3016.
[Bauman 2006b] Bauman, A.T.; Yukl, E.T.; Alkevich, K.; McCormack, A.L.; Blackburn, N.J. The hydrogen peroxide reactivity of peptidylglycine monooxygenase supports a Cu(II)-superoxo catalytic intermediate (2006), J. Biol. Chem., 281, 4190-4198.
[Bauer 2007] Bauer, J.D.; Sunman, J.A.; Foster, M.S.; Thompson, J.R.; Ogonowski, A.A.; Cutler, S.J.; May, S.W.; Pollock, S.H. Anti-inflammatory effects of 4-phenyl-3-butenoic acid and 5-(acetylamino)-4-oxo-6-phenyl-2-hexenoic acid methyl ester, potential inhibitors of neuropeptide bioactivation (2007), J. Pharmacol. Exp. Ther., 320, 1171-1177.
[Bauman 2007] Bauman, A.T.; Ralle, M.; Blackburn, N.J. Large scale production of the copper enzyme peptidylglycine monooxygenase using an automated bioreactor (2007), Protein Expr. Purif., 51, 34-38.
[de la Lande 2007] de la Lande, A.; Marti, S.; Parisel, O.; Moliner, V. Long distance electron-transfer mechanism in peptidylglycine alpha-hydroxylating monooxygenase: a perfect fitting for a water bridge (2007), J. Am. Chem. Soc., 129, 11700-11707.
[Merkler 2008] Merkler, D.J.; Asser, A.S.; Baumgart, L.E.; Carballo, N.; Carpenter, S.E.; Chew, G.H.; Cosner, C.C.; Dusi, J.; Galloway, L.C.; Lowe, A.B.; Lowe, E.W.; King, L.; Kendig, R.D.; Kline, P.C.; Malka, R.; Merkler, K.A.; McIntyre, N.R.; Romero, M.; Wilcox, B.J.; Owen, T.C. Substituted hippurates and hippurate analogs as substrates and inhibitors of peptidylglycine alpha-hydroxylating monooxygenase (PHM) (2008), Bioorg. Med. Chem., 16, 10061-10074.
[McIntyre 2009] McIntyre, N.R.; Lowe, E.W.; Merkler, D.J. Imino-oxy acetic acid dealkylation as evidence for an inner-sphere alcohol intermediate in the reaction catalyzed by peptidylglycine alpha-hydroxylating monooxygenase (2009), J. Am. Chem. Soc., 131, 10308-10319.
[Sharma 2009] Sharma, S.D.; Raghuraman, G.; Lee, M.S.; Prabhakar, N.R.; Kumar, G.K. Intermittent hypoxia activates peptidylglycine alpha-amidating monooxygenase in rat brain stem via reactive oxygen species-mediated proteolytic processing (2009), J. Appl. Physiol., 106, 12-19.
[Trendel 2008] Trendel, J.A.; Ellis, N.; Sarver, J.G.; Klis, W.A.; Dhananjeyan, M.; Bykowski, C.A.; Reese, M.D.; Erhardt, P.W. Catalytically active peptidylglycine alpha-amidating monooxygenase in the media of androgen-independent prostate cancer cell lines (2008), J. Biomol. Screen., 13, 804-809.
[Chufan 2010] Chufan, E.E.; Prigge, S.T.; Siebert, X.; Eipper, B.A.; Mains, R.E.; Amzel, L.M. Differential reactivity between two copper sites in peptidylglycine alpha-hydroxylating monooxygenase (2010), J. Am. Chem. Soc., 132, 15565-15572.
[McIntyre 2010] McIntyre, N.R.; Lowe, E.W.; Belof, J.L.; Ivkovic, M.; Shafer, J.; Space, B.; Merkler, D.J. Evidence for substrate preorganization in the peptidylglycine alpha-amidating monooxygenase reaction describing the contribution of ground state structure to hydrogen tunneling (2010), J. Am. Chem. Soc., 132, 16393-16402.
[Handa 2012] Handa, S.; Spradling, T.J.; Dempsey, D.R.; Merkler, D.J. Production of the catalytic core of human peptidylglycine alpha-hydroxylating monooxygenase (hPHMcc) in Escherichia coli (2012), Protein Expr. Purif., 84, 9-13.
[Bauman 2011] Bauman, A.T.; Broers, B.A.; Kline, C.D.; Blackburn, N.J. A copper-methionine interaction controls the pH-dependent activation of peptidylglycine monooxygenase (2011), Biochemistry, 50, 10819-10828.
[Kline 2013] Kline, C.D.; Mayfield, M.; Blackburn, N.J. HHM motif at the CuH-site of peptidylglycine monooxygenase is a pH-dependent conformational switch (2013), Biochemistry, 52, 2586-2596.
[Morris 2012] Morris, K.M.; Cao, F.; Onagi, H.; Altamore, T.M.; Gamble, A.B.; Easton, C.J. Prohormone-substrate peptide sequence recognition by peptidylglycine alpha-amidating monooxygenase and its reflection in increased glycolate inhibitor potency (2012), Bioorg. Med. Chem. Lett., 22, 7015-7018.
[Cao 2011] Cao, F.; Gamble, A.; Kim, H.; Onagi, H.; Gresser, M.; Kerr, J.; Easton, C. Potent and selective inhibitors of human peptidylglycine alpha-amidating monooxygenase (2011), MedChemComm, 2, 760-763.
[Chauhan 2014] Chauhan, S.; Kline, C.D.; Mayfield, M.; Blackburn, N.J. Binding of copper and silver to single-site variants of peptidylglycine monooxygenase reveals the structure and chemistry of the individual metal centers (2014), Biochemistry, 53, 1069-1080 .
[Chauhan 2016] Chauhan, S.; Hosseinzadeh, P.; Lu, Y.; Blackburn, N.J. Stopped-flow studies of the reduction of the copper centers suggest a bifurcated electron transfer pathway in peptidylglycine monooxygenase (2016), Biochemistry, 55, 2008-2021 .
[Kline 2016] Kline, C.D.; Blackburn, N.J. Substrate-induced carbon monoxide reactivity suggests multiple enzyme conformations at the catalytic copper M-center of peptidylglycine monooxygenase (2016), Biochemistry, 55, 6652-6661 .
[Yoo 2017] Yoo, H.J.; Kim, M.; Kim, M.; Chae, J.S.; Lee, S.H.; Lee, J.H. The peptidylglycine-alpha-amidating monooxygenase (PAM) gene rs13175330 A>G polymorphism is associated with hypertension in a Korean population (2017), Hum. Genomics, 11, 29 .
[Martin-Diaconescu 2016] Martin-Diaconescu, V.; Chacon, K.N.; Delgado-Jaime, M.U.; Sokaras, D.; Weng, T.C.; DeBeer, S.; Blackburn, N.J. Kbeta valence to core X-ray emission studies of Cu(I) binding proteins with mixed methionine-histidine coordination. Relevance to the reactivity of the M- and H-sites of peptidylglycine monooxygenase (2016), Inorg. Chem., 55, 3431-3439 .
[Abad 2014] Abad, E.; Rommel, J.B.; Kaestner, J. Reaction mechanism of the bicopper enzyme peptidylglycine alpha-hydroxylating monooxygenase (2014), J. Biol. Chem., 289, 13726-13738 .
[Bonnemaison 2015] Bonnemaison, M.L.; Baeck, N.; Duffy, M.E.; Ralle, M.; Mains, R.E.; Eipper, B.A. Adaptor protein-1 complex affects the endocytic trafficking and function of peptidylglycine alpha-amidating monooxygenase, a luminal cuproenzyme (2015), J. Biol. Chem., 290, 21264-21279 .
[Simpson 2015] Simpson, P.D.; Eipper, B.A.; Katz, M.J.; Gandara, L.; Wappner, P.; Fischer, R.; Hodson, E.J.; Ratcliffe, P.J.; Masson, N. Striking oxygen sensitivity of the peptidylglycine alpha-amidating monooxygenase (PAM) in neuroendocrine cells (2015), J. Biol. Chem., 290, 24891-24901 .
[McIntyre 2016] McIntyre, N.R.; Lowe, E.W.; Battistini, M.R.; Leahy, J.W.; Merkler, D.J. Inactivation of peptidylglycine alpha-hydroxylating monooxygenase by cinnamic acid analogs (2016), J. Enzyme Inhib. Med. Chem., 31, 551-562 .
[Zielinski 2016] Zielinski, M.; Wojtowicz-Krawiec, A.; Mikiewicz, D.; Kesik-Brodacka, M.; Cecuda-Adamczewska, V.; Marciniak-Rusek, A.; Sokolowska, I.; Lukasiewicz, N.; Gurba, L.; Odrowaz-Sypniewski, M.; Baran, P.; Plucienniczak, G.; Plucienniczak, A.; Borowicz, P.; Szewczyk, B. Expression of recombinant human bifunctional peptidylglycine alpha-amidating monooxygenase in CHO cells and its use for insulin analogue modification (2016), Protein Expr. Purif., 119, 102-109 .